A KEGG ortholog group

This ortholog is neuropeptide F.
KEGG ortholog K28248
Symbol: NPF

## Genes in model organisms
* Drosophila melanogaster (fruit fly): NPF
